# Rnf6 (ring finger protein (C3H2C3 type) 6)

Organism: Mus musculus
Source: UbiBrowser, known E3 ligase substrates

E3 family: RING

Substrates (2):
- Ar (androgen receptor): PMID 22199232
- Limk1 (LIM domain kinase 1): PMID 22199232
